Class: enzyme

Ligands:
MG149 (inhibitor, inhibition, selective; pIC50 4.1; human; PMID 22100137)
PF-9363 (inhibitor, inhibition; pIC50 6.4; human; PMID 37557181)

Target: lysine acetyltransferase 5
Family: Histone acetyltransferases (HATs)
Genes: human KAT5; mouse Kat5; rat Kat5